RHEA:70303: beta-D-glucosyl-N-octanoylsphing-4E-enine + cholesterol = N-octanoylsphing-4-enine + cholesteryl 3-beta-D-glucoside

Left side:
- beta-D-glucosyl-N-octanoylsphing-4E-enine [C8 β-D-glucosyl N-acylsphingosine]: CHEBI:65222; formula C32H61NO8, charge 0; SMILES CCCCCCCCCCCCC/C=C/[C@@H](O)[C@H](CO[C@@H]1O[C@H](CO)[C@@H](O)[C@H](O)[C@H]1O)NC(=O)CCCCCCC
- cholesterol: CHEBI:16113; formula C27H46O, charge 0; SMILES CC(C)CCC[C@@H](C)[C@H]1CC[C@H]2[C@@H]3CC=C4C[C@@H](O)CC[C@]4(C)[C@H]3CC[C@]12C
Right side:
- N-octanoylsphing-4-enine [N-octanoylsphingosine]: CHEBI:45815; formula C26H51NO3, charge 0; SMILES CCCCCCCCCCCCC/C=C/[C@@H](O)[C@H](CO)NC(=O)CCCCCCC
- cholesteryl 3-beta-D-glucoside [cholesteryl β-D-glucoside]: CHEBI:17495; formula C33H56O6, charge 0; SMILES CC(C)CCC[C@@H](C)[C@H]1CC[C@H]2[C@@H]3CC=C4C[C@@H](O[C@@H]5O[C@H](CO)[C@@H](O)[C@H](O)[C@H]5O)CC[C@]4(C)[C@H]3CC[C@]12C
Reaction SMILES (left to right): CCCCCCCCCCCCC/C=C/[C@@H](O)[C@H](CO[C@@H]1O[C@H](CO)[C@@H](O)[C@H](O)[C@H]1O)NC(=O)CCCCCCC.[H][C@@]12C/C=C3/C[C@@H](O)CC[C@]3(C)[C@@]1([H])CC[C@@]1(C)[C@@]2([H])CC[C@]1([H])[C@H](C)CCCC(C)C>>CCCCCCCCCCCCC/C=C/[C@@H](O)[C@H](CO)NC(=O)CCCCCCC.[H][C@@]12CC=C3C[C@@H](O[C@@H]4O[C@H](CO)[C@@H](O)[C@H](O)[C@H]4O)CC[C@]3(C)[C@@]1([H])CC[C@@]1(C)[C@@]2([H])CC[C@]1([H])[C@H](C)CCCC(C)C
Status: approved, chemically balanced.
Specific form of: a beta-D-glucosyl-(1<->1')-N-acylsphing-4-enine + cholesterol = cholesteryl 3-beta-D-glucoside + an N-acylsphing-4-enine (RHEA:58264)

Enzymes curated in Swiss-Prot (6 proteins, 6 organisms):
- Homo sapiens (Human): GBA1, Lysosomal acid glucosylceramidase (P04062; physiological direction left-to-right and right-to-left; experimental; PMID:24211208)
- Bos taurus (Bovine): GBA1, Lysosomal acid glucosylceramidase (Q2KHZ8; physiological direction left-to-right and right-to-left; by similarity)
- Mus musculus (Mouse): Gba1, Lysosomal acid glucosylceramidase (P17439; physiological direction left-to-right and right-to-left; by similarity)
- Pan troglodytes (Chimpanzee): GBA1, Lysosomal acid glucosylceramidase (Q9BDT0; physiological direction left-to-right and right-to-left; by similarity)
- Pongo abelii (Sumatran orangutan) (Pongo pygmaeus abelii): GBA1, Lysosomal acid glucosylceramidase (Q5R8E3; physiological direction left-to-right and right-to-left; by similarity)
- Sus scrofa (Pig): GBA1, Lysosomal acid glucosylceramidase (Q70KH2; physiological direction left-to-right and right-to-left; by similarity)

Literature: PMID:24211208
